5alpha-Androstane-3beta,17beta-diol diacetate
KEGG compound C15346
Also called: 3beta,17beta-Diacetoxy-5alpha-androstane

Properties
* Formula: C23H36O4
* Exact mass: 376.2614
* Mol weight: 376.5295

Cross-references
* PubChem: 17396343
* ChEBI: 79848
* NIKKAJI: J740.761K
